Oxytocin signalling pathway, with yellow boxes representing proteins identified in this study and green circles representing metabolites identified in this study
Developmental Mapping of Hair Follicles in the Embryonic Stages of Cashmere Goats Using Proteomic and Metabolomic Construction. Yuan Gao, et al. Animals (Basel). 2023 Oct;13(19):3076. PMC10571814, F8

Schematic representation of the oxytocin signalling pathway, with yellow boxes representing proteins identified in this study and green circles representing metabolites identified in this study. Four consecutive boxes were used to represent expression at E75, E85, E105, and E125, with expression levels annotated by using log2 values relative to the expression in different colours. Solid arrows indicate direct action, dashed arrows indicate indirect action, solid flat lines indicate inhibition, “+p” represents nitration, and “−p” represents denitration. This visual representation can better explain the roles of the identified proteins and metabolites in the oxytocin signalling pathway during hair follicle (HF) development.

Possible Homo sapiens genes, matched automatically to the figure's text: EGFR, OXT, GUCY1A1, CACNB3, CD38, TRPM2, RHOA, RHOC, SRC, PRKACB, MYL9, MAP2K1, RNF123, BRAF, MYOF, EEF2, CALML5, TNNC2, MYOT, EEF2K, TNNC1, OBSCN, MYL2, MYL11, MYL1, MYL3, MYL4, DCLK1, GFM1, MYL6B, CDKN1C, PLA2G4B, PLA2G4E, RGS2, MT-CO2, RCAN1, MEF2C, CCND1
